Reactions and enzymes of one metabolic pathway
- inositol-polyphosphate multikinase (EC 2.7.1.151) [Homo sapiens IPMK; Mus musculus Ipmk; Saccharomyces cerevisiae S288C ARG82; Arabidopsis thaliana IPK2a, IPK2b]; inositol-trisphosphate 3-kinase (EC 2.7.1.127) [Homo sapiens ITPKA, ITPKB, ITPKC; Mus musculus Itpka, Itpkc; Saccharomyces cerevisiae S288C ARG82]; inositol-tetrakisphosphate 5-kinase (EC 2.7.1.140) [Homo sapiens IPMK; Mus musculus Ipmk; Arabidopsis thaliana IPK2a, IPK2b]: ATP + 1D-myo-inositol 1,4,5-trisphosphate = ADP + 1D-myo-inositol 1,3,4,5-tetrakisphosphate
   note: natural substrates
   ids: KEGG R03433; MetaCyc 2.7.1.127-RXN; SABIO-RK 3229; BRENDA BR47739
- phosphoinositide 5-phosphatase (EC 3.1.3.36) [Homo sapiens FIG4, INPP5B, INPP5E, INPP5K, OCRL, INPP5J, INPP5D, SYNJ1, SYNJ2; Mus musculus Fig4, Inpp5b, Inpp5e, Inpp5k, Ocrl, Inpp5j, Ptprq, Inpp5d, Synj1, Synj2; Saccharomyces cerevisiae S288C INP51, INP52, INP53, INP54; Arabidopsis thaliana IP5P3, IP5P6, IP5P7, IP5P9, IP5P11, IP5P14, IP5P15]; inositol-polyphosphate 5-phosphatase (EC 3.1.3.56) [Homo sapiens INPP5A, INPP5B, INPP5K, OCRL, INPP5J, INPP5D; Mus musculus Inpp5a, Inpp5b, Inpp5k, Ocrl, Inpp5j, Inpp5d; Arabidopsis thaliana IP5P1, IP5P2, IP5P12, IP5P13]: 1D-myo-inositol 1,3,4,5-tetrakisphosphate + H2O = 1D-myo-inositol 1,3,4-trisphosphate + phosphate
   note: natural substrates
   ids: KEGG R03430; MetaCyc RXN-8730; SABIO-RK 3227; BRENDA BR48157
- inositol-trisphosphate 3-kinase (EC 2.7.1.127) [Homo sapiens ITPKA, ITPKB, ITPKC; Mus musculus Itpka, Itpkc; Saccharomyces cerevisiae S288C ARG82]; inositol-tetrakisphosphate 1-kinase (EC 2.7.1.134) [Homo sapiens ITPK1; Mus musculus Itpk1; Arabidopsis thaliana ITPK1, ITPK2, ITPK3]; inositol-1,3,4-trisphosphate 5/6-kinase (EC 2.7.1.159) [Homo sapiens ITPK1; Mus musculus Itpk1; Arabidopsis thaliana ITPK1, ITPK2, ITPK3, ITPK4]: ATP + 1D-myo-inositol 1,3,4-trisphosphate = ADP + 1D-myo-inositol 1,3,4,6-tetrakisphosphate
   note: natural substrates
   ids: KEGG R03429; MetaCyc 2.7.1.133-RXN; SABIO-RK 3226; BRENDA BR48676
- inositol-tetrakisphosphate 5-kinase (EC 2.7.1.140) [Homo sapiens IPMK; Mus musculus Ipmk; Arabidopsis thaliana IPK2a, IPK2b]; inositol-polyphosphate multikinase (EC 2.7.1.151) [Homo sapiens IPMK; Mus musculus Ipmk; Saccharomyces cerevisiae S288C ARG82; Arabidopsis thaliana IPK2a, IPK2b]; inositol-1,3,4-trisphosphate 5/6-kinase (EC 2.7.1.159) [Homo sapiens ITPK1; Mus musculus Itpk1; Arabidopsis thaliana ITPK1, ITPK2, ITPK3, ITPK4]: ATP + 1D-myo-inositol 1,3,4,6-tetrakisphosphate = ADP + 1D-myo-inositol 1,3,4,5,6-pentakisphosphate
   note: natural substrates
   ids: KEGG R03478; MetaCyc 2.7.1.140-RXN; SABIO-RK 3272; BRENDA BR47751
- inositol-polyphosphate multikinase (EC 2.7.1.151) [Homo sapiens IPMK; Mus musculus Ipmk; Saccharomyces cerevisiae S288C ARG82; Arabidopsis thaliana IPK2a, IPK2b]; inositol-pentakisphosphate 2-kinase (EC 2.7.1.158) [Homo sapiens IPPK; Mus musculus Ippk; Saccharomyces cerevisiae S288C IPK1; Arabidopsis thaliana IPK1]: ATP + 1D-myo-inositol 1,3,4,5,6-pentakisphosphate = ADP + 1D-myo-inositol hexakisphosphate
   note: natural substrates
   ids: KEGG R05202; MetaCyc RXN-7163; SABIO-RK 4813; BRENDA BR48674
Gene names in square brackets are Swiss-Prot proteins with that EC number.

Pathway: 1D-myo-inositol hexakisphosphate biosynthesis II (mammalian) (MetaCyc pathway; reactions matched in BKMS-react)